Pathway figure: Summarized scheme for the regulation of spexin on bile acid pathway
Paper: Spexin Acts as Novel Regulator for Bile Acid Synthesis. Cheng-yuan Lin, et al. Front Physiol. 2018;9:378. PMC5902714, F8
Automatic matches of the figure's words to Homo sapiens gene names (unchecked): CYP8B1, CYP27A1, GALR3, GALR2, BAAT, BAS, HNF4A, GCA
Automatic matches of the figure's words to Mus musculus gene names (unchecked): Cyp8b1, Cyp27a1, Galr3, Galr2, Baat, Bas, Hnf4a, Gca

Caption: Summarized scheme for the regulation of spexin on bile acid pathway. Changes of the metabolites and genes were highlighted (Red, increased; Green, decreased). Spexin downregulates bile acid synthesis by suppressing CYP7A1 expression, resulting in a decrease of total bile acid pool in the enterohepatic circulation.
